Compound: Acridine orange
KEGG compound C19315
Also called: 3,6-Bis(dimethylamino)acridine

[Properties]
Formula: C17H19N3
Exact mass: 265.1579
Mol weight: 265.35

[Cross-references]
CAS: 494-38-2
PubChem: 124489987
PDB-CCD: AO[PDBj]
